SLC22A12: pathway-derived functional interactions
Reactome functional interaction network. Organism: Homo sapiens.

SLC22A12 is acted on by [expression control] MYC.